MNXR112577: (2E,6E)-farnesyl-diphosphate diphosphate-lyase (8-epi-cedrol-forming)

Reaction: diphosphate (MNXM11) + epi-cedrol (MNXM5150) = (2E,6E)-farnesyl diphosphate (MNXM1363833) + H2O (WATER)
Mass and charge balanced.
Compounds:
- diphosphate (MNXM11; chebi:33019), HO7P2, charge -3, SMILES [H]OP(=O)([O-])OP(=O)([O-])[O-]
- epi-cedrol (MNXM5150; chebi:52226), C15H26O, charge 0, SMILES C[C@@H]1CC[C@H]2C(C)(C)[C@H]3C[C@@]12CC[C@]3(C)O
- (2E,6E)-farnesyl diphosphate (MNXM1363833; chebi:175763), C15H25O7P2, charge -3, SMILES CC(C)=CCC/C(C)=C/CC/C(C)=C/COP(=O)([O-])OP(=O)([O-])[O-]
- H2O (WATER; mnx:WATER), H2O, charge 0, SMILES [H]O[H]
EC numbers: 4.2.3.39 (epi-cedrol synthase)

The same reaction in each source database:
- KEGG R09140 ((2E,6E)-farnesyl-diphosphate diphosphate-lyase (8-epi-cedrol-forming)): trans,trans-Farnesyl diphosphate + H2O <=> 8-epi-Cedrol + Diphosphate
- MetaCyc RXN-10004: (2E,6E)-farnesyl diphosphate + H2O => 8-epi-cedrol + diphosphate
- Rhea 26115: (2E,6E)-farnesyl diphosphate + H2O = epi-cedrol + diphosphate
- ModelSEED rxn16002 ((2E,6E)-farnesyl-diphosphate diphosphate-lyase (8-epi-cedrol-forming); 8-epicedrol synthase; R09140; epi-cedrol synthase; epicedrol synthase): H2O + Farnesyldiphosphate = PPi + H+ + 8-epi-Cedrol
